Starch and sucrose metabolism (pathway)

ModelSEED model template for microbial. Each reaction is followed by the functional roles that bring it into a model.

H2O + UDP-glucose => 2 H+ + Glucose-1-phosphate + UMP (rxn00212; conditional)
  requires: UDP-sugar hydrolase (EC 3.6.1.45) OR UDP-sugar diphosphatase (EC 3.6.1.45)
ATP + H+ + Glucose-1-phosphate <=> ADP + alpha-D-glucose-1,6-biphosphate (rxn00696; conditional)
UDP-glucose + D-fructose-6-phosphate <=> UDP + H+ + 6-Phosphosucrose (rxn00553; conditional)
H2O + 6-Phosphosucrose <=> Phosphate + Sucrose (rxn00578; conditional)
Phosphate + Sucrose <=> D-Fructose + Glucose-1-phosphate (rxn00577; conditional)
  requires: Sucrose phosphorylase (EC 2.4.1.7)
UDP-glucose + D-Fructose <=> UDP + H+ + Sucrose (rxn00579; conditional)
FAD + Sucrose <=> FADH2 + 3-Ketosucrose (rxn00580; conditional)
  requires: glucoside 3-dehydrogenase (EC 1.1.99.13)
H2O + ADPglucose <=> AMP + 2 H+ + Glucose-1-phosphate (rxn00697; conditional)
2 H+ + 2 Glucose-1-phosphate <=> D-Glucose + alpha-D-glucose-1,6-biphosphate (rxn00705; conditional)
D-Glucose + ADPglucose <=> ADP + H+ + TRHL (rxn13954; conditional)
H2O + TRHL <=> 2 D-Glucose (rxn00007; conditional)
  requires: Trehalase (EC 3.2.1.28) OR Cytoplasmic trehalase (EC 3.2.1.28)
D-Glucose + Amylose <=> Maltose (rxn15532; conditional)
H2O + Maltose => 2 D-Glucose (rxn00022; conditional)
  requires: Oligo-1,6-glucosidase (EC 3.2.1.10) OR Alpha-glucosidase (EC 3.2.1.20) OR Maltodextrin glucosidase (EC 3.2.1.20)
H2O + Celloheptaose <=> D-Glucose + Cellohexaose (rxn03487; conditional)
H2O + Cellohexaose <=> D-Glucose + Cellopentaose (rxn03488; conditional)
H2O + Cellopentaose <=> D-Glucose + Cellotetraose (rxn02696; conditional)
H2O + Cellotetraose <=> D-Glucose + Cellotriose (rxn02695; conditional)
H2O + Cellotriose <=> D-Glucose + CELB (rxn01051; conditional)
H2O + CELB => 2 beta-D-Glucose (rxn00020; conditional)
  requires: Beta-glucosidase (EC 3.2.1.21) OR Periplasmic beta-glucosidase (EC 3.2.1.21)
beta-D-Glucose + ADPglucose <=> ADP + H+ + TRHL (rxn15876; gapfilling)
Phosphate + TRHL <=> D-Glucose + beta-D-Glucose 1-phosphate (rxn01966; conditional)
  requires: Trehalose phosphorylase (EC 2.4.1.64) AND Maltose phosphorylase (EC 2.4.1.8)
beta-D-Glucose 1-phosphate <=> beta-D-Glucose 6-phosphate (rxn01967; conditional)
  requires: Beta-phosphoglucomutase (EC 5.4.2.6) OR beta-phosphoglucomutase (EC 5.4.2.6)
H2O + GDP-glucose <=> 2 H+ + Glucose-1-phosphate + GMP (rxn00919; conditional)
H+ + Glucose-1-phosphate + 1,3-Bisphospho-D-glycerate <=> 3-Phosphoglycerate + alpha-D-glucose-1,6-biphosphate (rxn01215; conditional)
H2O + Starch <=> D-Glucose + Amylose (rxn06094; conditional)
Amylose + alpha-D-Glucose <=> alpha-Maltose (rxn15533; gapfilling)
H2O + alpha-Maltose => 2 alpha-D-Glucose (rxn15010; conditional)
  requires: Alpha-glucosidase (EC 3.2.1.20)
ADPglucose + alpha-D-Glucose <=> ADP + H+ + TRHL (rxn15877; gapfilling)
TRHL + Protein N-pros-phosphohistidine <=> Trehalose 6-phosphate + Protein histidine (rxn11965; conditional)
H2O + Trehalose 6-phosphate <=> D-Glucose + D-glucose-6-phosphate (rxn00606; conditional)
  requires: Trehalose-6-phosphate hydrolase (EC 3.2.1.93)
Phosphate + CELB <=> D-Glucose + Glucose-1-phosphate (rxn00698; conditional)
Phosphate + Maltose <=> D-Glucose + beta-D-Glucose 1-phosphate (rxn01132; conditional)
  requires: Trehalose phosphorylase (EC 2.4.1.64) AND Maltose phosphorylase (EC 2.4.1.8)
Phosphate + Maltose => beta-D-Glucose 1-phosphate + alpha-D-Glucose (rxn15222; gapfilling)
H2O + Brachiose => beta-D-Glucose + alpha-D-Glucose (rxn15233; gapfilling)
H2O + TRHL => 2 alpha-D-Glucose (rxn15002; conditional)
H2O + alpha-Cellobiose => 2 alpha-D-Glucose (rxn15033; gapfilling)
H2O + Trehalose 6-phosphate => alpha-D-Glucose + alpha-D-Glucose 6-phosphate (rxn15073; conditional)
H2O + alpha-D-Glucose 6-phosphate <=> Phosphate + alpha-D-Glucose (rxn15250; conditional)
  requires: glucose-6-phosphatase (EC 3.1.3.9)
H2O + maltose-6-phosphate => alpha-D-Glucose + alpha-D-Glucose 6-phosphate (rxn15075; conditional)
UDP-glucose + alpha-D-Glucose 6-phosphate <=> UDP + H+ + Trehalose 6-phosphate (rxn15362; conditional)
H2O + Trehalose 6-phosphate => Phosphate + TRHL (rxn02004; conditional)
  requires: Trehalose-6-phosphate phosphatase (EC 3.1.3.12)
Phosphate + TRHL => beta-D-Glucose + beta-D-Glucose 1-phosphate (rxn15359; gapfilling)
H2O + beta-Cellobiose => 2 beta-D-Glucose (rxn15007; gapfilling)
Phosphate + beta-Cellobiose => Glucose-1-phosphate + beta-D-Glucose (rxn15098; gapfilling)
Phosphate + alpha-Cellobiose => Glucose-1-phosphate + alpha-D-Glucose (rxn15097; gapfilling)
Phosphate + TRHL => beta-D-Glucose 1-phosphate + alpha-D-Glucose (rxn15360; gapfilling)
H2O + Cellohexaose => Cellopentaose + alpha-D-Glucose (rxn15523; conditional)
H2O + Cellohexaose => beta-D-Glucose + Cellopentaose (rxn15522; conditional)
Phosphate + Starch <=> Glucose-1-phosphate + Amylose (rxn06096; conditional)
H2O + Cyclomaltodextrin <=> Maltodextrin (rxn06316; conditional)
UDP-glucose + beta-D-Fructose 6-phosphate <=> UDP + H+ + 6-Phosphosucrose (rxn15062; conditional)
H2O + 6-Phosphosucrose <=> D-glucose-6-phosphate + D-Fructose (rxn02760; conditional)
  requires: Sucrose-6-phosphate hydrolase (EC 3.2.1.B3)
H2O => alpha-D-Glucose (rxn15251; conditional)
H2O + Starch => alpha-Maltose + Maltodextrin (rxn15299; gapfilling)
alpha-Maltose <=> TRHL (rxn15225; gapfilling)
Maltose <=> TRHL (rxn01134; conditional)
  requires: Trehalose synthase (EC 5.4.99.16)
H2O => alpha-Cellobiose (rxn15376; gapfilling)
H2O => beta-Cellobiose (rxn15377; gapfilling)
(nothing) => H2O (rxn15543; conditional)
H2O + Starch <=> TRHL (rxn16841; gapfilling)
H2O + CELB => 2 D-Glucose (rxn00222; conditional)
  requires: Beta-glucosidase (EC 3.2.1.21)
H2O + maltose-6-phosphate => D-Glucose + D-glucose-6-phosphate (rxn00607; conditional)
  requires: Maltose-6'-phosphate glucosidase (EC 3.2.1.122)
Sucrose + Protein N-pros-phosphohistidine <=> 6-Phosphosucrose + Protein histidine (rxn05899; conditional)
UDP-glucose + ROH <=> UDP + H+ + D-Glucoside (rxn06402; conditional)
H2O + D-Glucoside <=> D-Glucose + ROH (rxn06403; conditional)
Maltose + Protein N-pros-phosphohistidine <=> maltose-6-phosphate + Protein histidine (rxn06592; conditional)
H2O + Maltose => 2 alpha-D-Glucose (rxn15011; gapfilling)
H2O + Sucrose => alpha-D-Glucose + beta-D-Fructose (rxn15069; conditional)
H2O + Cellotriose => alpha-Cellobiose + alpha-D-Glucose (rxn15202; gapfilling)
H2O + Cellotriose => beta-D-Glucose + beta-Cellobiose (rxn15203; gapfilling)
alpha-Maltose + Protein N-pros-phosphohistidine => maltose-6-phosphate + Protein histidine (rxn15448; gapfilling)
ATP + Maltose => ADP + H+ + alpha-Maltose 1-phosphate (rxn16790; conditional)
alpha-Maltose 1-phosphate <=> Phosphate + 2 Amylose (rxn16840; conditional)
ATP + alpha-Maltose => ADP + H+ + alpha-Maltose 1-phosphate (rxn16791; gapfilling)